Caption: Protein–protein interaction (PPI) network and PI3K-Akt- or cell migration-related modules analyses of proteins in breast cancer (BC). (a) The entire PPI network in BC. Based on the functional annotation, the proteins related to the PI3K-Akt signaling pathway (b) and positive regulation of cell migration (c) were confirmed by STRING protein interaction network analysis.
Paper: Integrated analyses of long noncoding RNAs and mRNAs in the progression of breast cancer. Jingyun Guo, et al. J Int Med Res. 2021 Sep;49(9):0300060520973137. PMC8451004, F5
Pathway figure: Integrated analyses of long noncoding RNAs and mRNAs in the progression of breast cancer
